Dynein-1 complex, variant 9
Organism: Homo sapiens
Complex Portal accession: CPX-26378
Assembly: Heterododecamer

Multi-protein molecular motor. Dynein-1 is one of three major classes of dynein, which share a conserved motor domain that couples ATP hydrolysis with conformational changes to power intracellular retrograde movement of cargoes including vesicles and organelles along microtubules within the cytoplasm. Mutations in DYNC1H1 have been implicated in neurological disorders including an axonal form of Charcot-Marie-Tooth disease.

Properties: Roughly around 1.4MDa, Dynein-1 is composed of 12 copies of six different proteins in humans. Dynein-1 is typically composed of three types of light chains (LC) commonly shared between dyneins, and three chains specific to dynein-1, which includes the force-generating motor-domain-containing heavy chains DYNC1H1 with a ring of six ATPases associated with diverse cellular activities (AAA+) modules. The other components arise from a pool of two LC-intermediates, DYNC1LI1/2, four LCs DYNLRB1/2, DYNLL1/2, DYNLT1/3, and two different intermediate chains (ICs), DYNC1I1 and DYNC1I2. The Light ICs serve as a major binding interface for cargo-adaptor proteins, the ICs interact with dynactin (CPX-26352) while the LCs are reported to bind to distinct cargo protein subsets to create diversity in cargo-dynein interactions.

Gene Ontology: cytoskeletal motor activity (GO:0003774); cytoplasmic dynein complex (GO:0005868); minus-end-directed microtubule motor activity (GO:0008569); positive regulation of intracellular transport (GO:0032388)

Components:
- DYNC1I1 (Cytoplasmic dynein 1 intermediate chain 1, UniProt O14576), 2 copies
- DYNC1LI2 (Cytoplasmic dynein 1 light intermediate chain 2, UniProt O43237), 2 copies
- DYNLT1 (Dynein light chain Tctex-type 1, UniProt P63172), 2 copies
- DYNC1H1 (Cytoplasmic dynein 1 heavy chain 1, UniProt Q14204), 2 copies
- DYNLL2 (Dynein light chain 2, cytoplasmic, UniProt Q96FJ2), 2 copies
- DYNLRB1 (Dynein light chain roadblock-type 1, UniProt Q9NP97), 2 copies

Disease: CHARCOT-MARIE-TOOTH DISEASE, AXONAL, TYPE 2O [MIM:614228; MONDO:0018993]: An axonal form of Charcot-Marie-Tooth disease, a disorder of the peripheral nervous system, characterized by progressive weakness and atrophy, initially of the peroneal muscles and later of the distal muscles of the arms. Charcot-Marie-Tooth disease is classified in two main groups on the basis of electrophysiologic properties and histopathology: primary peripheral demyelinating neuropathies (designated CMT1 when they are dominantly inherited) and primary peripheral axonal neuropathies (CMT2). Neuropathies of the CMT2 group are characterized by signs of axonal degeneration in the absence of obvious myelin alterations, normal or slightly reduced nerve conduction velocities, and progressive distal muscle weakness and atrophy.
PDB structures: 5OWO, 6F1V
Evidence: biological system reconstruction evidence based on paralogy evidence used in manual assertion (ECO:0005546)
References: PMID 24986880, PMID 29662141, PMID 33957056, PMID 30016153, PMID 35006274, PMID 36973253